Leaf mesophyll, leaf
Zea mays, GreenCells

Tissue: leaf

Published markers (19):
- Zm00001d006520: pdrp1; pcmdb
- Zm00001d013039: psad1; pcmdb
- Zm00001d018429: ppck1; pcmdb
- Zm00001d018797: psa6; pcmdb
- Zm00001d021435:  -; pcmdb
- Zm00001d023929: oxmt1; pcmdb
- Zm00001d033496: nas3; pcmdb
- Zm00001d036535: oec33; pcmdb
- Zm00001d037513: glp1; pcmdb
- Zm00001d038163: pdk1; pcmdb
- Zm00001d039040:  -; pcmdb
- Zm00001d042287:  -; pcmdb
- Zm00001d044099: cah1; pcmdb
- Zm00001d04439:  -; pcmdb
- Zm00001d044396:  -; pcmdb
- Zm00001d044399:  -; pcmdb
- Zm00001d046170:  -; pcmdb
- Zm00001d051824:  -; pcmdb
- Zm00001d054044:  -; pcmdb
